Coenzyme A biosynthesis in Rubrobacter xylanophilus (strain DSM 9941 / JCM 11954 / NBRC 16129 / PRD-1)

Class: Cofactor biosynthesis

Sub-pathway: CoA from (R)-pantothenate
Step 1 of 5: Type III pantothenate kinase, gene coaX (Rxyl_2182), UniProt Q1AU02, EC 2.7.1.33
  (R)-pantothenate + ATP = (R)-4'-phosphopantothenate + ADP + H(+) [RHEA:16373]
  Cofactors: NH4(+), K(+)
  Location: Cytoplasm
  Function: Catalyzes the phosphorylation of pantothenate (Pan), the first step in CoA biosynthesis.
  Evidence for the pathway: by sequence model
Step 4 of 5: Phosphopantetheine adenylyltransferase, gene coaD (Rxyl_1373), UniProt Q1AW92, EC 2.7.7.3
  (R)-4'-phosphopantetheine + ATP + H(+) = 3'-dephospho-CoA + diphosphate [RHEA:19801]
  Cofactors: Mg(2+)
  Location: Cytoplasm
  Evidence for the pathway: by sequence model
